A biochemical reaction

## Equation
N-Succinyl-L-glutamate 5-semialdehyde + NAD+ + H2O <=> N-Succinyl-L-glutamate + NADH + H+

## Compounds
  H2O (C00001, H2O)
  NAD+ (C00003, C21H28N7O14P2)
  NADH (C00004, C21H29N7O14P2)
  H+ (C00080, H)
  N-Succinyl-L-glutamate (C05931, C9H13NO7)
  N-Succinyl-L-glutamate 5-semialdehyde (C05932, C9H13NO6)

## Substrate-product pairs
  NAD+ / NADH (RC00001)
  N-Succinyl-L-glutamate / N-Succinyl-L-glutamate 5-semialdehyde (RC00080)

## Pathways
  Arginine and proline metabolism (map00330)
  Metabolic pathways (map01100)

## Modules
  Arginine succinyltransferase pathway, arginine => glutamate (M00879)

This reaction is N-succinyl-L-glutamate 5-semialdehyde:NAD+ oxidoreductase.
KEGG reaction R05049

## Enzymes
  succinylglutamate-semialdehyde dehydrogenase (EC 1.2.1.71)

## Orthologs
  succinylglutamic semialdehyde dehydrogenase (astD, K06447): E. coli astD

## Cross-references
  RHEA: 10815
